Organism: Chromobacterium violaceum (strain ATCC 12472 / DSM 30191 / JCM 1249 / CCUG 213 / NBRC 12614 / NCIMB 9131 / NCTC 9757 / MK)

Sub-pathway: D-glyceraldehyde 3-phosphate and glycerone phosphate from D-glucose
Step 2 of 4: Glucose-6-phosphate isomerase 1, gene pgi1 (CV_0149), UniProt Q7P1R4, EC 5.3.1.9
  alpha-D-glucose 6-phosphate = beta-D-fructose 6-phosphate [RHEA:11816]
  Location: Cytoplasm
  Function: Catalyzes the reversible isomerization of glucose-6-phosphate to fructose-6-phosphate.
  Evidence for the pathway: by sequence model
Step 2 of 4: Glucose-6-phosphate isomerase 2, gene pgi2 (CV_2369), UniProt Q7NVH4, EC 5.3.1.9
  alpha-D-glucose 6-phosphate = beta-D-fructose 6-phosphate [RHEA:11816]
  Location: Cytoplasm
  Evidence for the pathway: by sequence model

Sub-pathway: D-glyceraldehyde 3-phosphate from glycerone phosphate
Step 1 of 1: Triosephosphate isomerase, gene tpiA (CV_0939), UniProt Q7NZI3, EC 5.3.1.1
  D-glyceraldehyde 3-phosphate = dihydroxyacetone phosphate [RHEA:18585]
  Location: Cytoplasm
  Function: Involved in the gluconeogenesis. Catalyzes stereospecifically the conversion of dihydroxyacetone phosphate (DHAP) to D-glyceraldehyde-3-phosphate (G3P).
  Evidence for the pathway: by sequence model

Sub-pathway: pyruvate from D-glyceraldehyde 3-phosphate
Step 2 of 5: Phosphoglycerate kinase, gene pgk (CV_0189), UniProt Q7P1M4, EC 2.7.2.3
  (2R)-3-phosphoglycerate + ATP = (2R)-3-phospho-glyceroyl phosphate + ADP [RHEA:14801]
  Location: Cytoplasm
  Evidence for the pathway: by sequence model
Step 3 of 5: 2,3-bisphosphoglycerate-independent phosphoglycerate mutase, gene gpmI (CV_3352), UniProt Q7NSR8, EC 5.4.2.12
  (2R)-2-phosphoglycerate = (2R)-3-phosphoglycerate [RHEA:15901]
  Cofactors: Mn(2+)
  Function: Catalyzes the interconversion of 2-phosphoglycerate and 3-phosphoglycerate.
  Evidence for the pathway: by sequence model

Pathway: glycolysis (carbohydrate degradation) in Chromobacterium violaceum (strain ATCC 12472 / DSM 30191 / JCM 1249 / CCUG 213 / NBRC 12614 / NCIMB 9131 / NCTC 9757 / MK).
